ModelSEED biochemistry: EC 1.3.1 (part 4 of 5)

577 reactions.

rxn07519 | anthracene cis-1,2-dihydrodiol:NAD+ 1,2-oxidoreductase | NAD + cis-1,2-Anthracenediol => NADH + H+ + 1,2-Anthracenediol | EC 1.3.1.29; KEGG R07705
rxn16024 | cis-4,5-Dihydroxy-4,5-dihydropyrene:NAD+ 4,5-oxidoreductase | NAD + cis-4,5-Dihydroxy-4,5-dihydropyrene => NADH + H+ + 4,5-Dihydroxypyrene | EC 1.3.1.29; KEGG R09162
rxn16045 | R09183 | NAD + Benzo[a]pyrene-cis-9,10-dihydrodiol => NADH + H+ + 9,10-Dihydroxybenzo[a]pyrene | EC 1.3.1.29; KEGG R09183
rxn14322 | 5alpha-Dihydrodeoxycorticosterone:NADP+ 5-oxidoreductase | NADPH + H+ + DOC <=> NADP + Allopregnane-21-ol-3,20-dione | EC 1.3.1.30; KEGG R08954; also called 5alpha-dihydrodeoxycorticosterone:NADP+ delta4-oxidoreductase
rxn01237 | butanoate:NAD+ delta2-oxidoreductase | NADH + H+ + 2-Butenoate => NAD + Butyrate | EC 1.3.1.31; KEGG R01689; MetaCyc 2-ENOATE-REDUCTASE-RXN; Rhea 10200, 10201, 10202, 10203; also called 2-enoate reductase; enoate reductase
rxn01610 | phenylpropanoate:NAD+ delta2-oxidoreductase | NADH + H+ + (E)-Cinnamate => NAD + Phenylpropanoate | EC 1.3.1.31; KEGG R02252; Rhea 50944, 50945, 50946, 50947
rxn02141 | 3-oxoadipate:NAD+ oxidoreductase | NADH + H+ + Maleylacetate => NAD + 3-Oxoadipate | EC 1.3.1.32; dG'0 -15.5 +/- 0.4 kcal/mol (eQuilibrator); KEGG R02988; MetaCyc MALEYLACETATE-REDUCTASE-RXN; Rhea 16981, 16982, 16983, 16984; also called 3-oxoadipate:NAD(P)+ oxidoreductase; maleolylacetate reductase; maleylacetate reductase
rxn02142 | 3-oxoadipate:NADP+ oxidoreductase | NADPH + H+ + Maleylacetate => NADP + 3-Oxoadipate | EC 1.3.1.32; dG'0 -15.5 +/- 0.4 kcal/mol (eQuilibrator); KEGG R02989; MetaCyc MALEYLACETATE-REDUCTASE-RXN; Rhea 16985, 16986, 16987, 16988; also called 3-oxoadipate:NAD(P)+ oxidoreductase; maleolylacetate reductase; maleylacetate reductase
rxn03656 | rxn03656 | NADH + 2-Chloromaleylacetate <=> NAD + Maleylacetate | EC 1.3.1.32; not balanced as written (MI:Cl:-1|CI:1)
rxn04663 | 3-oxoadipate:NAD(P)+ oxidoreductase | 2 NADH + H+ + 2,5-Dichloro-4-oxohex-2-enedioate <=> 2 NAD + Cl- + 2-Chloro-3-oxoadipate | EC 1.3.1.32; KEGG R06848
rxn06904 | R05355 | NADH + 2-Chloromaleylacetate <=> NAD + Cl- + Maleylacetate | EC 1.3.1.32; KEGG R05355; MetaCyc CHLOROMALERED-RXN
rxn07595 | 2-maleylacetate:NAD+ oxidoreductase | NADH + 2-Bromomaleylacetate <=> NAD + HBr + Maleylacetate | EC 1.3.1.32; KEGG R07781
rxn15999 | 2,4-dichloro-3-oxoadipate:NAD+ oxidoreductase | 2 NADH + H+ + 2,3,5-Trichloromaleylacetate <=> 2 NAD + Cl- + 2,4-Dichloro-3-oxoadipate | EC 1.3.1.32; KEGG R09137
rxn16000 | 2,4-dichloro-3-oxoadipate:NADP+ oxidoreductase | 2 NADPH + H+ + 2,3,5-Trichloromaleylacetate <=> 2 NADP + Cl- + 2,4-Dichloro-3-oxoadipate | EC 1.3.1.32; KEGG R09138
rxn16085 | maleylacetate reductase | NADH + 2-Chloro-5-methylmaleylacetate <=> NAD + Cl- + 5-Methylmaleylacetate | EC 1.3.1.32; KEGG R09223
rxn16086 | maleylacetate reductase | NADH + H+ + 5-Methylmaleylacetate => NAD + 2-Methyl-3-oxoadipate | EC 1.3.1.32; dG'0 -15.5 +/- 0.4 kcal/mol (eQuilibrator); KEGG R09224
rxn20159 | maleylacetate reductase | 3-Oxoadipate + NAD-P-OR-NOP <=> H+ + Maleylacetate + NADH-P-OR-NOP | EC 1.3.1.32; MetaCyc MALEYLACETATE-REDUCTASE-RXN; also called 3-oxoadipate:NAD(P)+ oxidoreductase; maleolylacetate reductase
rxn42359 | unnamed reaction | NAD-P-OR-NOP + 2,5-dichloro-3-oxoadipate <=> H+ + 2,5-Dichloro-4-oxohex-2-enedioate + NADH-P-OR-NOP | EC 1.3.1.32; MetaCyc RXN-9891
rxn02716 | Chlorophyllide-a:NADP+ 7,8-oxidoreductase | NADP + Chlorophyllide <=> NADPH + H+ + Protochlorophyllide | EC 1.3.1.33; KEGG R03845
rxn04162 | chlorophyllide-a:NADP+ 7,8-oxidoreductase | NADP + Divinyl chlorophyllide a <=> NADPH + H+ + Divinylprotochlorophyllide | EC 1.3.1.33; KEGG R06286; MetaCyc RXN-5285
rxn26498 | protochlorophyllide photooxidoreductase | NADP + Chlorophyllide <=> NADPH + H+ + monovinyl protochlorophyllide a | EC 1.3.1.33; MetaCyc RXN1F-10; also called NADPH-protochlorophyllide oxidoreductase; NADPH-protochlorophyllide reductase; NADPH2-protochlorophyllide oxidoreductase; chlorophyllide-a:NADP+ 7,8-oxidoreductase
rxn28309 | RXN-5285.d | NADPH + H+ + Divinylprotochlorophyllide <=> NADP + Divinyl chlorophyllide a | EC 1.3.1.33; KEGG R06286; MetaCyc RXN-5285; also called chlorophyllide-a:NADP+ 7,8-oxidoreductase; obsolete duplicate of rxn04162
rxn28799 | RXN1F-10.d | NADP + Chlorophyllide <=> NADPH + H+ + monovinyl protochlorophyllide a | EC 1.3.1.33; MetaCyc RXN1F-10; also called NADPH-protochlorophyllide oxidoreductase; NADPH-protochlorophyllide reductase; NADPH2-protochlorophyllide oxidoreductase; chlorophyllide-a:NADP+ 7,8-oxidoreductase; obsolete duplicate of rxn26498
rxn42262 | unnamed reaction | NADP + Chlorophyllide <=> NADPH + H+ + hn | EC 1.3.1.33; MetaCyc RXN1F-10; not balanced as written (MI:C:-35/H:-31/Mg:-1/N:-4/O:-5|CI:1)
rxn06651 | trans-2,3-didehydroacyl-CoA:NADP+ 4-oxidoreductase | NADP + trans-2-Enoyl-CoA <=> NADPH + H+ + trans,trans-2,3,4,5-Tetradehydroacyl-CoA | EC 1.3.1.34; KEGG R04319; not balanced as written (MI:C:2/H:4)
rxn19478 | 2,4-dienoyl-CoA reductase (NADPH) | NADPH + H+ + trans-delta2, cis-delta4-decadienoyl-CoA => NADP + (2E)-Decenoyl-CoA | EC 1.3.1.34; dG'0 -15.5 +/- 0.4 kcal/mol (eQuilibrator); MetaCyc DIENOYLCOAREDUCT-RXN; Rhea 53708, 53709, 53710, 53711; also called 4-enoyl-CoA reductase (NADPH)
rxn22968 | RXN-12521.c | NADPH + TETRADEHYDROACYL-COA <=> NADP + Trans-3-enoyl-CoAs | EC 1.3.1.34; MetaCyc RXN-12521, RXN-7911; not balanced as written (MI:C:-2/H:-3|CI:1)
rxn24470 | RXN-7835.c | NADPH + 2-trans-4-cis-dienoyl-CoAs <=> NADP + H+ + Trans-3-enoyl-CoAs | EC 1.3.1.34; MetaCyc RXN-7835; not balanced as written (MI:C:-1|CI:2)
rxn24518 | 2,4-dienoyl-CoA reductase (NADPH2) | NADP + TRANS-D2-ENOYL-COA <=> NADPH + H+ + TETRADEHYDROACYL-COA | EC 1.3.1.34; MetaCyc RXN-20994, RXN-7911; also called 2,4-dienoyl-CoA reductase (NADPH); 4-enoyl coenzyme A (reduced nicotinamide adenine dinucleotide phosphate) reductase; 4-enoyl-CoA reductase; 4-enoyl-CoA reductase (NADPH2); not balanced as written (MI:C:2/H:4)
rxn27790 | 2,4-dienoyl-CoA reductase (NADPH) | NADPH + H+ + trans-delta2, cis-delta4-decadienoyl-CoA => NADP + (2E)-Decenoyl-CoA | EC 1.3.1.34; dG'0 -15.5 +/- 0.4 kcal/mol (eQuilibrator); MetaCyc DIENOYLCOAREDUCT-RXN; Rhea 53708, 53709, 53710, 53711; also called 4-enoyl-CoA reductase (NADPH); obsolete duplicate of rxn19478
rxn28370 | RXN-7835.x | NADPH + 2-trans-4-cis-dienoyl-CoAs <=> NADP + Trans-3-enoyl-CoAs | EC 1.3.1.34; MetaCyc RXN-7835; not balanced as written (MI:C:-1/H:-1|CI:1); obsolete duplicate of rxn24470
rxn28375 | RXN-7911.x | NADP + TRANS-D2-ENOYL-COA <=> NADPH + H+ + TETRADEHYDROACYL-COA | EC 1.3.1.34; MetaCyc RXN-20994, RXN-7911; also called 2,4-dienoyl-CoA reductase (NADPH); 2,4-dienoyl-CoA reductase (NADPH2); 4-enoyl coenzyme A (reduced nicotinamide adenine dinucleotide phosphate) reductase; 4-enoyl-CoA reductase; not balanced as written (MI:C:2/H:4); obsolete duplicate of rxn24518
rxn31680 | trans-2,3-didehydroacyl-CoA:NADP+ 4-oxidoreductase | NADP + 3 ADP + trans-2-Enoyl-CoA <=> NADPH + trans,trans-2,3,4,5-Tetradehydroacyl-CoA | EC 1.3.1.34; not balanced as written (MI:C:-28/H:-33/N:-15/O:-30/P:-6|CI:8)
rxn02486 | 1-acyl-2-oleoyl-sn-glycero-3-phosphocholine:NAD+ delta12-oxidoreductase | NAD + 1-Acyl-2-oleoyl-sn-glycero-3-phosphocholine <=> NADH + H+ + 1-Acyl-2-linoleoyl-sn-glycero-3-phosphocholine | EC 1.3.1.35; KEGG R03475; also called 1-acyl-2-oleoyl-sn-glycero-3-phosphocholine:NAD+; delta12-oxidoreductase
rxn20576 | oleate desaturase | NAD + 1-ACYL-2-OLEOYL-SN-GLYCERO-3-PHOSPHOCHOL <=> NADH + H+ + 1-ACYL-2-LINOLEOYL-SN-GLYCERO-3-PHOSPHOC | EC 1.3.1.35; MetaCyc PHOSPHATIDYLCHOLINE-DESATURASE-RXN; also called 1-acyl-2-oleoyl-sn-glycero-3-phosphocholine:NAD+ delta12-oxidoreductase; linoleate synthase; oleoyl-CoA desaturase; oleoylphosphatidylcholine desaturase
rxn02722 | Geissoschizine:NADP+ 4,21-oxidoreductase | NADP + Geissoschizine <=> NADPH + 4,21-Dehydrogeissoschizine | EC 1.3.1.36; KEGG R03860; MetaCyc GEISSOSCHIZINE-DEHYDROGENASE-RXN; Rhea 11376, 11377, 11378, 11379; also called geissoschizine dehydrogenase
rxn42421 | unnamed reaction | NADP + Geissoschizine => NADPH | EC 1.3.1.36; MetaCyc GEISSOSCHIZINE-DEHYDROGENASE-RXN; not balanced as written (MI:C:-21/H:-23/N:-2/O:-3|CI:-1)
rxn05827 | acyl-CoA:NADP+ cis-2-oxidoreductase | NADP + Acyl-CoA <=> NADPH + H+ + cis-2,3-Dehydroacyl-CoA | EC 1.3.1.37; KEGG R00387; not balanced as written (MI:C:2/H:4)
rxn19311 | cis-2-enoyl-coenzyme A reductase | NADP + ACYL-COA <=> NADPH + H+ + CIS-D2-ENOYL-COA | EC 1.3.1.37; MetaCyc CIS-2-ENOYL-COA-REDUCTASE-NADPH-RXN; also called NADPH-dependent cis-enoyl-CoA reductase; acyl-CoA:NADP+ cis-2-oxidoreductase; cis-2-enoyl-CoA reductase (NADPH); reductase, cis-2-enoyl coenzyme A; not balanced as written (MI:C:3/H:6)
rxn40916 | unnamed reaction | NADP + ACYL-COA <=> NADPH + H+ + Cis-2-enoyl-CoAs | EC 1.3.1.37; MetaCyc CIS-2-ENOYL-COA-REDUCTASE-NADPH-RXN; not balanced as written (MI:C:3/H:6)
rxn00945 | hexadecanoyl-CoA:NADP+ trans-2-oxidoreductase | NADPH + H+ + (2E)-Hexadecenoyl-CoA => NADP + Palmitoyl-CoA | EC 1.3.1.38, 1.3.1.8; dG'0 -16.2 +/- 0.6 kcal/mol (eQuilibrator); KEGG R01278; MetaCyc RXN-14194, TRANSENOYLCOARED-RXN; Rhea 36143, 36144, 36145, 36146; also called NADPH-dependent trans-2-enoyl-CoA reductase; acyl-CoA:NADP+ trans-2-oxidoreductase; hexadecanoyl-CoA:NADP+ trans-2-oxidoreductase;; reductase, trans-enoyl coenzyme A
rxn02678 | trans-Oct-2-enoyl-CoA reductase | NADPH + H+ + (2E)-Octenoyl-CoA => NADP + Octanoyl-CoA | EC 1.3.1.38, 1.3.1.8; dG'0 -15.5 +/- 0.4 kcal/mol (eQuilibrator); KEGG R03776; MetaCyc TRANSENOYLCOARED-RXN; Rhea 44952, 44953, 44954, 44955; also called NADPH-dependent trans-2-enoyl-CoA reductase; acyl-CoA:NADP+ trans-2-oxidoreductase; reductase, trans-enoyl coenzyme A; trans-2-enoyl-CoA reductase (NADPH)
rxn02719 | trans-Dodec-2-enoyl-CoA reductase | NADPH + H+ + (2E)-Dodecenoyl-CoA => NADP + Lauroyl-CoA | EC 1.3.1.38, 1.3.1.8; dG'0 -15.5 +/- 0.4 kcal/mol (eQuilibrator); KEGG R03856; MetaCyc TRANSENOYLCOARED-RXN; Rhea 44964, 44965, 44966, 44967; also called NADPH-dependent trans-2-enoyl-CoA reductase; acyl-CoA:NADP+ trans-2-oxidoreductase; reductase, trans-enoyl coenzyme A; trans-2-enoyl-CoA reductase (NADPH)
rxn02802 | trans-Tetradec-2-enoyl-CoA reductase | NADPH + H+ + (2E)-Tetradecenoyl-CoA => NADP + Myristoyl-CoA | EC 1.3.1.38, 1.3.1.8; dG'0 -15.5 +/- 0.4 kcal/mol (eQuilibrator); KEGG R03989; MetaCyc TRANSENOYLCOARED-RXN; Rhea 44968, 44969, 44970, 44971; also called NADPH-dependent trans-2-enoyl-CoA reductase; acyl-CoA:NADP+ trans-2-oxidoreductase; reductase, trans-enoyl coenzyme A; trans-2-enoyl-CoA reductase (NADPH)
rxn03252 | trans-Dec-2-enoyl-CoA reductase | NADPH + H+ + (2E)-Decenoyl-CoA => NADP + Decanoyl-CoA | EC 1.3.1.38, 1.3.1.8; dG'0 -15.5 +/- 0.4 kcal/mol (eQuilibrator); KEGG R04753; MetaCyc TRANSENOYLCOARED-RXN; Rhea 44960, 44961, 44962, 44963; also called NADPH-dependent trans-2-enoyl-CoA reductase; acyl-CoA:NADP+ trans-2-oxidoreductase; reductase, trans-enoyl coenzyme A; trans-2-enoyl-CoA reductase (NADPH)
rxn04793 | trans-Hex-2-enoyl-CoA reductase | NADPH + H+ + (2E)-Hexenoyl-CoA => NADP + Hexanoyl-CoA | EC 1.3.1.38, 1.3.1.8; dG'0 -15.2 +/- 0.6 kcal/mol (eQuilibrator); KEGG R06985; MetaCyc TRANSENOYLCOARED-RXN; Rhea 44956, 44957, 44958, 44959; also called NADPH-dependent trans-2-enoyl-CoA reductase; acyl-CoA:NADP+ trans-2-oxidoreductase; reductase, trans-enoyl coenzyme A; trans-2-enoyl-CoA reductase (NADPH)
rxn07194 | acyl-CoA:NADP+ trans-2-oxidoreductase | NADP + Acyl-CoA <=> NADPH + H+ + trans-2-Enoyl-CoA | EC 1.3.1.38; KEGG R07162; not balanced as written (MI:C:2/H:4)
rxn16586 | butanoyl-CoA:NADP+ 2,3-oxidoreductase | NADPH + H+ + Crotonyl-CoA => NADP + Butyryl-CoA | EC 1.3.1.38, 1.3.1.86; dG'0 -13.7 +/- 0.7 kcal/mol (eQuilibrator); KEGG R09738; MetaCyc RXN-11726, TRANSENOYLCOARED-RXN; Rhea 27906, 27907, 27908, 27909; also called 3-hydroxyacyl CoA reductase; CCR; butanoyl-CoA:(acceptor) 2,3-oxidoreductase; butyryl coenzyme A dehydrogenase
rxn27380 | trans-2-enoyl-CoA reductase (NADPH) | NADP + Saturated-Fatty-Acyl-CoA <=> NADPH + H+ + TRANS-D2-ENOYL-COA | EC 1.3.1.38; MetaCyc TRANSENOYLCOARED-RXN; also called NADPH-dependent trans-2-enoyl-CoA reductase; acyl-CoA:NADP+ trans-2-oxidoreductase; reductase, trans-enoyl coenzyme A; trans-2-enoyl-CoA reductase (NADPH2)
rxn28358 | RXN-7711.m | NADPH + TRANS-D2-ENOYL-COA <=> NADP + Fatty-Acyl-CoA | EC 1.3.1.38; not balanced as written (MI:C:-3/H:-5|CI:1)
rxn29920 | Trans-2-enoyl-CoA reductase (NADPH) | NADP + ACYL-COA + Saturated-Fatty-Acyl-CoA <=> NADPH + TRANS-D2-ENOYL-COA | EC 1.3.1.38; not balanced as written (MI:C:-22/H:-32/N:-7/O:-17/P:-3/R:-1/S:-1|CI:3)
rxn31837 | trans-Dodec-2-enoyl-CoA reductase | NADPH + H+ + (2E)-Dodecenoyl-CoA => NADP + Lauroyl-CoA | EC 1.3.1.38, 1.3.1.8; dG'0 -15.5 +/- 0.4 kcal/mol (eQuilibrator); KEGG R03856; MetaCyc TRANSENOYLCOARED-RXN; Rhea 44964, 44965, 44966, 44967; also called NADPH-dependent trans-2-enoyl-CoA reductase; acyl-CoA:NADP+ trans-2-oxidoreductase; reductase, trans-enoyl coenzyme A; trans-2-enoyl-CoA reductase (NADPH); obsolete duplicate of rxn02719, rxn31841, rxn38808, rxn38811
rxn31841 | trans-Dodec-2-enoyl-CoA reductase | NADPH + H+ + (2E)-Dodecenoyl-CoA => NADP + Lauroyl-CoA | EC 1.3.1.38, 1.3.1.8; dG'0 -15.5 +/- 0.4 kcal/mol (eQuilibrator); KEGG R03856; MetaCyc TRANSENOYLCOARED-RXN; Rhea 44964, 44965, 44966, 44967; also called NADPH-dependent trans-2-enoyl-CoA reductase; acyl-CoA:NADP+ trans-2-oxidoreductase; reductase, trans-enoyl coenzyme A; trans-2-enoyl-CoA reductase (NADPH); obsolete duplicate of rxn02719, rxn31837, rxn38808, rxn38811
rxn32086 | trans-Dec-2-enoyl-CoA reductase | NADPH + H+ + (2E)-Decenoyl-CoA => NADP + Decanoyl-CoA | EC 1.3.1.38, 1.3.1.8; dG'0 -15.5 +/- 0.4 kcal/mol (eQuilibrator); KEGG R04753; MetaCyc TRANSENOYLCOARED-RXN; Rhea 44960, 44961, 44962, 44963; also called NADPH-dependent trans-2-enoyl-CoA reductase; acyl-CoA:NADP+ trans-2-oxidoreductase; reductase, trans-enoyl coenzyme A; trans-2-enoyl-CoA reductase (NADPH); obsolete duplicate of rxn03252, rxn32093
rxn32093 | trans-Dec-2-enoyl-CoA reductase | NADPH + H+ + (2E)-Decenoyl-CoA => NADP + Decanoyl-CoA | EC 1.3.1.38, 1.3.1.8; dG'0 -15.5 +/- 0.4 kcal/mol (eQuilibrator); KEGG R04753; MetaCyc TRANSENOYLCOARED-RXN; Rhea 44960, 44961, 44962, 44963; also called NADPH-dependent trans-2-enoyl-CoA reductase; acyl-CoA:NADP+ trans-2-oxidoreductase; reductase, trans-enoyl coenzyme A; trans-2-enoyl-CoA reductase (NADPH); obsolete duplicate of rxn03252, rxn32086
rxn32209 | trans-Hex-2-enoyl-CoA reductase | NADPH + H+ + (2E)-Hexenoyl-CoA => NADP + Hexanoyl-CoA | EC 1.3.1.38, 1.3.1.8; dG'0 -15.2 +/- 0.6 kcal/mol (eQuilibrator); KEGG R06985; MetaCyc TRANSENOYLCOARED-RXN; Rhea 44956, 44957, 44958, 44959; also called NADPH-dependent trans-2-enoyl-CoA reductase; acyl-CoA:NADP+ trans-2-oxidoreductase; reductase, trans-enoyl coenzyme A; trans-2-enoyl-CoA reductase (NADPH); obsolete duplicate of rxn04793, rxn32210
rxn32210 | trans-Hex-2-enoyl-CoA reductase | NADPH + H+ + (2E)-Hexenoyl-CoA => NADP + Hexanoyl-CoA | EC 1.3.1.38, 1.3.1.8; dG'0 -15.2 +/- 0.6 kcal/mol (eQuilibrator); KEGG R06985; MetaCyc TRANSENOYLCOARED-RXN; Rhea 44956, 44957, 44958, 44959; also called NADPH-dependent trans-2-enoyl-CoA reductase; acyl-CoA:NADP+ trans-2-oxidoreductase; reductase, trans-enoyl coenzyme A; trans-2-enoyl-CoA reductase (NADPH); obsolete duplicate of rxn04793, rxn32209
rxn32848 | trans-Tetradec-2-enoyl-CoA reductase | NADPH + H+ + (2E)-Tetradecenoyl-CoA => NADP + Myristoyl-CoA | EC 1.3.1.38, 1.3.1.8; dG'0 -15.5 +/- 0.4 kcal/mol (eQuilibrator); KEGG R03989; MetaCyc TRANSENOYLCOARED-RXN; Rhea 44968, 44969, 44970, 44971; also called NADPH-dependent trans-2-enoyl-CoA reductase; acyl-CoA:NADP+ trans-2-oxidoreductase; reductase, trans-enoyl coenzyme A; trans-2-enoyl-CoA reductase (NADPH); obsolete duplicate of rxn02802, rxn32850
rxn32850 | trans-Tetradec-2-enoyl-CoA reductase | NADPH + H+ + (2E)-Tetradecenoyl-CoA => NADP + Myristoyl-CoA | EC 1.3.1.38, 1.3.1.8; dG'0 -15.5 +/- 0.4 kcal/mol (eQuilibrator); KEGG R03989; MetaCyc TRANSENOYLCOARED-RXN; Rhea 44968, 44969, 44970, 44971; also called NADPH-dependent trans-2-enoyl-CoA reductase; acyl-CoA:NADP+ trans-2-oxidoreductase; reductase, trans-enoyl coenzyme A; trans-2-enoyl-CoA reductase (NADPH); obsolete duplicate of rxn02802, rxn32848
rxn33068 | hexadecanoyl-CoA:NADP+ trans-2-oxidoreductase; | NADPH + H+ + (2E)-Hexadecenoyl-CoA => NADP + Palmitoyl-CoA | EC 1.3.1.38, 1.3.1.8; dG'0 -16.2 +/- 0.6 kcal/mol (eQuilibrator); KEGG R01278; MetaCyc RXN-14194, TRANSENOYLCOARED-RXN; Rhea 36143, 36144, 36145, 36146; also called NADPH-dependent trans-2-enoyl-CoA reductase; acyl-CoA:NADP+ trans-2-oxidoreductase; hexadecanoyl-CoA:NADP+ trans-2-oxidoreductase; reductase, trans-enoyl coenzyme A; obsolete duplicate of rxn00945, rxn33082
rxn33082 | hexadecanoyl-CoA:NADP+ trans-2-oxidoreductase; | NADPH + H+ + (2E)-Hexadecenoyl-CoA => NADP + Palmitoyl-CoA | EC 1.3.1.38, 1.3.1.8; dG'0 -16.2 +/- 0.6 kcal/mol (eQuilibrator); KEGG R01278; MetaCyc RXN-14194, TRANSENOYLCOARED-RXN; Rhea 36143, 36144, 36145, 36146; also called NADPH-dependent trans-2-enoyl-CoA reductase; acyl-CoA:NADP+ trans-2-oxidoreductase; hexadecanoyl-CoA:NADP+ trans-2-oxidoreductase; reductase, trans-enoyl coenzyme A; obsolete duplicate of rxn00945, rxn33068
rxn33325 | trans-Oct-2-enoyl-CoA reductase | NADPH + H+ + (2E)-Octenoyl-CoA => NADP + Octanoyl-CoA | EC 1.3.1.38, 1.3.1.8; dG'0 -15.5 +/- 0.4 kcal/mol (eQuilibrator); KEGG R03776; MetaCyc TRANSENOYLCOARED-RXN; Rhea 44952, 44953, 44954, 44955; also called NADPH-dependent trans-2-enoyl-CoA reductase; acyl-CoA:NADP+ trans-2-oxidoreductase; reductase, trans-enoyl coenzyme A; trans-2-enoyl-CoA reductase (NADPH); obsolete duplicate of rxn02678, rxn33327
rxn33327 | trans-Oct-2-enoyl-CoA reductase | NADPH + H+ + (2E)-Octenoyl-CoA => NADP + Octanoyl-CoA | EC 1.3.1.38, 1.3.1.8; dG'0 -15.5 +/- 0.4 kcal/mol (eQuilibrator); KEGG R03776; MetaCyc TRANSENOYLCOARED-RXN; Rhea 44952, 44953, 44954, 44955; also called NADPH-dependent trans-2-enoyl-CoA reductase; acyl-CoA:NADP+ trans-2-oxidoreductase; reductase, trans-enoyl coenzyme A; trans-2-enoyl-CoA reductase (NADPH); obsolete duplicate of rxn02678, rxn33325
rxn38433 | RXN-7711.e | NADP + Long-Chain-234-Saturated-acyl-CoAs <=> NADPH + H+ + Long-Chain-Trans-23-Dehydroacyl-CoA | EC 1.3.1.38; not balanced as written (CPDFORMERROR)
rxn38434 | RXN-7711.n | NADP + Long-Chain-234-Saturated-acyl-CoAs <=> NADPH + H+ + Long-Chain-Trans-23-Dehydroacyl-CoA | EC 1.3.1.38; not balanced as written (CPDFORMERROR); obsolete duplicate of rxn38433
rxn38806 | TRANSENOYLCOARED-RXN.e | NADP + Saturated-Fatty-Acyl-CoA <=> NADPH + H+ + TRANS-D2-ENOYL-COA | EC 1.3.1.38; MetaCyc TRANSENOYLCOARED-RXN; also called NADPH-dependent trans-2-enoyl-CoA reductase; acyl-CoA:NADP+ trans-2-oxidoreductase; reductase, trans-enoyl coenzyme A; trans-2-enoyl-CoA reductase (NADPH); obsolete duplicate of rxn27380, rxn38809
rxn38807 | TRANSENOYLCOARED-RXN.e.maizeexp.BUTYRYL-COA_CROTONYL-COA | NADPH + H+ + Crotonyl-CoA => NADP + Butyryl-CoA | EC 1.3.1.38, 1.3.1.86; dG'0 -13.7 +/- 0.7 kcal/mol (eQuilibrator); KEGG R09738; MetaCyc RXN-11726, TRANSENOYLCOARED-RXN; Rhea 27906, 27907, 27908, 27909; also called 3-hydroxyacyl CoA reductase; CCR; butanoyl-CoA:(acceptor) 2,3-oxidoreductase; butanoyl-CoA:NADP+ 2,3-oxidoreductase; obsolete duplicate of rxn16586, rxn38810
rxn38808 | TRANSENOYLCOARED-RXN.e.maizeexp.CPD-7222_LAUROYLCOA-CPD | NADPH + H+ + (2E)-Dodecenoyl-CoA => NADP + Lauroyl-CoA | EC 1.3.1.38, 1.3.1.8; dG'0 -15.5 +/- 0.4 kcal/mol (eQuilibrator); KEGG R03856; MetaCyc TRANSENOYLCOARED-RXN; Rhea 44964, 44965, 44966, 44967; also called NADPH-dependent trans-2-enoyl-CoA reductase; acyl-CoA:NADP+ trans-2-oxidoreductase; reductase, trans-enoyl coenzyme A; trans-2-enoyl-CoA reductase (NADPH); obsolete duplicate of rxn02719, rxn31837, rxn31841, rxn38811
rxn38809 | TRANSENOYLCOARED-RXN.n | NADP + Saturated-Fatty-Acyl-CoA <=> NADPH + H+ + TRANS-D2-ENOYL-COA | EC 1.3.1.38; MetaCyc TRANSENOYLCOARED-RXN; also called NADPH-dependent trans-2-enoyl-CoA reductase; acyl-CoA:NADP+ trans-2-oxidoreductase; reductase, trans-enoyl coenzyme A; trans-2-enoyl-CoA reductase (NADPH); obsolete duplicate of rxn27380, rxn38806
rxn38810 | TRANSENOYLCOARED-RXN.n.maizeexp.BUTYRYL-COA_CROTONYL-COA | NADPH + H+ + Crotonyl-CoA => NADP + Butyryl-CoA | EC 1.3.1.38, 1.3.1.86; dG'0 -13.7 +/- 0.7 kcal/mol (eQuilibrator); KEGG R09738; MetaCyc RXN-11726, TRANSENOYLCOARED-RXN; Rhea 27906, 27907, 27908, 27909; also called 3-hydroxyacyl CoA reductase; CCR; butanoyl-CoA:(acceptor) 2,3-oxidoreductase; butanoyl-CoA:NADP+ 2,3-oxidoreductase; obsolete duplicate of rxn16586, rxn38807
rxn38811 | TRANSENOYLCOARED-RXN.n.maizeexp.CPD-7222_LAUROYLCOA-CPD | NADPH + H+ + (2E)-Dodecenoyl-CoA => NADP + Lauroyl-CoA | EC 1.3.1.38, 1.3.1.8; dG'0 -15.5 +/- 0.4 kcal/mol (eQuilibrator); KEGG R03856; MetaCyc TRANSENOYLCOARED-RXN; Rhea 44964, 44965, 44966, 44967; also called NADPH-dependent trans-2-enoyl-CoA reductase; acyl-CoA:NADP+ trans-2-oxidoreductase; reductase, trans-enoyl coenzyme A; trans-2-enoyl-CoA reductase (NADPH); obsolete duplicate of rxn02719, rxn31837, rxn31841, rxn38808
rxn43077 | unnamed reaction | NADPH + H+ + E-phytenoyl-CoA => NADP + Phytanoyl-CoA | EC 1.3.1.38; dG'0 -14.7 +/- 0.5 kcal/mol (eQuilibrator); MetaCyc RXN66-482
rxn25638 | Crotonyl-[acyl-carrier protein] reductase (NADP) | NADPH + H+ + Crotonyl-ACPs <=> NADP + Butyryl-ACP | EC 1.3.1.39; MetaCyc RXN-9515
rxn25643 | trans-delta2-decenoyl-[acp]reductase (NADPH, B-specific) | NADP + Decanoyl-ACP <=> NADPH + H+ + Trans-D2-decenoyl-ACPs | EC 1.3.1.39; MetaCyc RXN-9530; also called trans-delta2-decenoyl-[acp]reductase
rxn02479 | 2,6-dioxo-6-phenylhexanoate:NADP+ delta2-oxidoreductase | NADPH + H+ + 2,6-Dioxo-6-phenylhexa-3-enoate => NADP + 2,6-Dioxo-6-phenylhexanoate | EC 1.3.1.40; dG'0 -15.5 +/- 0.4 kcal/mol (eQuilibrator); KEGG R03463
rxn17221 | 2-hydroxy-6-oxo-6-phenylhexa-2,4-dienoate reductase | NADPH + H+ + 2-hydroxy-6-oxo-6-phenyl-2,4-hexadienoate => NADP + 2,6-Dioxo-6-phenylhexanoate | EC 1.3.1.40; dG'0 -19.4 +/- 0.5 kcal/mol (eQuilibrator); MetaCyc 1.3.1.40-RXN; Rhea 24268, 24269, 24270, 24271; also called 2,6-dioxo-6-phenylhexanoate:NADP+ delta2-oxidoreductase; 2-hydroxy-6-oxo-phenylhexa-2,4-dienoate (reduced nicotinamide adenine dinucleotide phosphate) reductase
rxn02686 | 5,12-dihydroxanthommatin:NAD+ oxidoreductase | NAD + 5,12-Dihydroxanthommatin <=> NADH + H+ + Xanthommatin | EC 1.3.1.41; KEGG R03787; MetaCyc XANTHOMMATIN-REDUCTASE-RXN; Rhea 13417, 13418, 13419, 13420; also called xanthommatin reductase
rxn02441 | 8-[(1R,2R)-3-oxo-2-{(Z)-pent-2-enyl}cyclopentyl]octanoate:NADP+ 4-oxidoreductase | NADP + OPC-8:0 <=> NADPH + H+ + 12-OPDA | EC 1.3.1.42; KEGG R03401; MetaCyc 12-OXOPHYTODIENOATE-REDUCTASE-RXN; also called 12-oxo-phytodienoic acid reductase; 12-oxophytodienoate reductase; 4-oxidoreductase; 8-[(1R,2R)-3-oxo-2-{(Z)-pent-2-enyl}cyclopentyl]octanoate:NADP+
rxn27493 | 12-oxophytodienoate reductase | NADP + OPC-8:0 <=> NADPH + H+ + 12-OPDA | EC 1.3.1.42; KEGG R03401; MetaCyc 12-OXOPHYTODIENOATE-REDUCTASE-RXN; also called 12-oxo-phytodienoic acid reductase; 4-oxidoreductase; 8-[(1R,2R)-3-oxo-2-{(Z)-pent-2-enyl}cyclopentyl]octanoate:NADP+; 8-[(1R,2R)-3-oxo-2-{(Z)-pent-2-enyl}cyclopentyl]octanoate:NADP+ 4-oxidoreductase; obsolete duplicate of rxn02441
rxn31673 | 8-[(1R,2R)-3-oxo-2-{(Z)-pent-2-enyl}cyclopentyl]octanoate:NADP+ 4-oxidoreductase | NADP + OPC-8:0 => NADPH + ADP + 12-OPDA | EC 1.3.1.42; not balanced as written (MI:C:10/H:11/N:5/O:10/P:2|CI:-4)
rxn00525 | L-arogenate:NAD+ oxidoreductase | NAD + Pretyrosine => NADH + CO2 + L-Tyrosine | EC 1.3.1.43, 1.3.1.79; KEGG R00732; MetaCyc CYCLOHEXADIENYL-DEHYDROGENASE-RXN; Rhea 12256, 12257, 12258, 12259; also called Arogenate dehydrogenase; Cyclohexadienyl dehydrogenase; L-arogenate:NAD+ oxidoreductase (decarboxylating); Pretyrosine dehydrogenase
rxn27772 | Arogenate dehydrogenase | NAD + Pretyrosine => NADH + CO2 + L-Tyrosine | EC 1.3.1.43, 1.3.1.79; KEGG R00732; MetaCyc CYCLOHEXADIENYL-DEHYDROGENASE-RXN; Rhea 12256, 12257, 12258, 12259; also called Cyclohexadienyl dehydrogenase; L-arogenate:NAD+ oxidoreductase; L-arogenate:NAD+ oxidoreductase (decarboxylating); Pretyrosine dehydrogenase; obsolete duplicate of rxn00525
rxn33966 | Arogenate Dehydrogenase | NADP + Arogenate <=> NADPH + CO2 + H+ + L-Tyrosine | EC 1.3.1.43; not balanced as written (CPDFORMERROR)
rxn00868 | Butanoyl-CoA:(acceptor) 2,3-oxidoreductase | NADH + H+ + Crotonyl-CoA => NAD + Butyryl-CoA | EC 1.3.1.44, 1.3.8.1; dG'0 -13.7 +/- 0.7 kcal/mol (eQuilibrator); KEGG R01171; MetaCyc RXN-12558; BiGG ACOAD1; Rhea 52572, 52573, 52574, 52575; also called Butanoyl-CoA:NAD+ trans-2-oxidoreductase; acyl-CoA dehydrogenase (butanoyl-CoA); butanoyl-CoA:NAD+ trans-2-oxidoreductase; crotonyl-CoA reductase (NAD+)
rxn05825 | acyl-CoA:NAD+ trans-2-oxidoreductase | NAD + Acyl-CoA <=> NADH + H+ + trans-2-Enoyl-CoA | EC 1.3.1.44; KEGG R00384; not balanced as written (MI:C:2/H:4)
rxn10010 | trans-2-hexenoyl-CoA  reductase (NAD+) | NADH + H+ + (2E)-Hexenoyl-CoA => NAD + Hexanoyl-CoA | EC 1.3.1.44; dG'0 -15.2 +/- 0.6 kcal/mol (eQuilibrator); MetaCyc RXN-12559; BiGG ACOAD2; Rhea 52576, 52577, 52578, 52579; also called acyl-CoA dehydrogenase (hexanoyl-CoA); trans-2-hexenoyl-CoA reductase (NAD+)
rxn23000 | crotonyl-CoA reductase (NAD+) | NADH + H+ + Crotonyl-CoA => NAD + Butyryl-CoA | EC 1.3.1.44, 1.3.8.1; dG'0 -13.7 +/- 0.7 kcal/mol (eQuilibrator); KEGG R01171; MetaCyc RXN-12558; BiGG ACOAD1; Rhea 52572, 52573, 52574, 52575; also called Butanoyl-CoA:(acceptor) 2,3-oxidoreductase; Butanoyl-CoA:NAD+ trans-2-oxidoreductase; acyl-CoA dehydrogenase (butanoyl-CoA); butanoyl-CoA:NAD+ trans-2-oxidoreductase; obsolete duplicate of rxn00868
rxn23001 | trans-2-hexenoyl-CoA  reductase (NAD+) | NADH + H+ + (2E)-Hexenoyl-CoA => NAD + Hexanoyl-CoA | EC 1.3.1.44; dG'0 -15.2 +/- 0.6 kcal/mol (eQuilibrator); MetaCyc RXN-12559; BiGG ACOAD2; Rhea 52576, 52577, 52578, 52579; also called acyl-CoA dehydrogenase (hexanoyl-CoA); trans-2-hexenoyl-CoA reductase (NAD+); obsolete duplicate of rxn10010
rxn27338 | trans-2-enoyl-CoA reductase (NAD) | NAD + ACYL-COA <=> NADH + H+ + TRANS-D2-ENOYL-COA | EC 1.3.1.44; MetaCyc TRANS-2-ENOYL-COA-REDUCTASE-NAD+-RXN; also called acyl-CoA:NAD+ trans-2-oxidoreductase; trans-2-enoyl-CoA reductase (NAD+); not balanced as written (MI:C:3/H:6)
rxn27339 | trans-2-enoyl-CoA reductase (NAD) | NAD + ACYL-COA <=> NADH + H+ + TRANS-D2-ENOYL-COA | EC 1.3.1.44; MetaCyc TRANS-2-ENOYL-COA-REDUCTASE-NAD+-RXN; also called acyl-CoA:NAD+ trans-2-oxidoreductase; trans-2-enoyl-CoA reductase (NAD+); not balanced as written (MI:C:3/H:6); obsolete duplicate of rxn27338
rxn40585 | unnamed reaction | NADH + H+ + 4-methylpent-2-enoyl-CoA => NAD + 4-methylpentanoyl-CoA | EC 1.3.1.44; dG'0 -15.5 +/- 0.4 kcal/mol (eQuilibrator); MetaCyc RXN-17524
rxn04417 | vestitone:NADP+ oxidoreductase | NADPH + 2 H+ + 2'-Hydroformononetin <=> NADP + Vestitone | EC 1.3.1.45; KEGG R06562; MetaCyc RXN-3562; Rhea 22560, 22561, 22562, 22563; also called 2',7-dihydroxy-4',5'-methylenedioxyisoflavone reductase; 2'-hydroxyisoflavone reductase; NADPH:2'-hydroxyisoflavone oxidoreductase; isoflavone reductase
rxn04418 | ferreirin:NADP+ oxidoreductase | NADPH + 2 H+ + Dehydroferreirin <=> NADP + Ferreirin | EC 1.3.1.45; KEGG R06563
rxn07561 | (+)-sophorol:NADP+ oxidoreductase | NADPH + H+ + DMI => NADP + (+)-Sophorol | EC 1.3.1.45; KEGG R07747; not balanced as written (MI:H:-6/O:1)
rxn07565 | (-)-sophorol:NADP+ oxidoreductase | NADPH + H+ + DMI => NADP + (-)-Sophorol | EC 1.3.1.45; KEGG R07751; MetaCyc RXN-3766; not balanced as written (MI:H:-6/O:1)
rxn38372 | RXN-3562.n | NADP + Vestitone <=> NADPH + 2 H+ + 2'-Hydroformononetin | EC 1.3.1.45; KEGG R06562; MetaCyc RXN-3562; Rhea 22560, 22561, 22562, 22563; also called 2',7-dihydroxy-4',5'-methylenedioxyisoflavone reductase; 2'-hydroxyisoflavone reductase; NADPH:2'-hydroxyisoflavone oxidoreductase; isoflavone reductase; obsolete duplicate of rxn04417
rxn38373 | RXN-3766.n | NADP + (-)-Sophorol <=> NADPH + 2 H+ + 2',7-Dihydroxy-4',5'-methylenedioxyisoflavone | EC 1.3.1.45; KEGG R07751; MetaCyc RXN-3766
rxn02119 | Dihydrobiochanin-A:NADP+ delta2-oxidoreductase | NADP + Dihydrobiochanin A <=> NADPH + 2 H+ + Biochanin A | EC 1.3.1.46; KEGG R02954; MetaCyc BIOCHANIN-A-REDUCTASE-RXN; Rhea 12817, 12818, 12819, 12820; also called biochanin-A reductase
rxn02738 | 1,2-dihydrosantonin:NAD+ 1,2-oxidoreductase | NAD + 1,2-Dihydrosantonin <=> NADH + H+ + alpha-Santonin | EC 1.3.1.47; KEGG R03882; MetaCyc ALPHA-SANTONIN-12-REDUCTASE-RXN; Rhea 23612, 23613, 23614, 23615; also called 1,2-dihydrosantonin:NAD(P)+ 1,2-oxidoreductase; alpha-santonin 1,2-reductase
rxn02739 | 1,2-dihydrosantonin:NADP+ 1,2-oxidoreductase | NADP + 1,2-Dihydrosantonin <=> NADPH + H+ + alpha-Santonin | EC 1.3.1.47; KEGG R03883; MetaCyc ALPHA-SANTONIN-12-REDUCTASE-RXN; Rhea 23616, 23617, 23618, 23619; also called 1,2-dihydrosantonin:NAD(P)+ 1,2-oxidoreductase; alpha-santonin 1,2-reductase
rxn19148 | 1,2-dihydrosantonin:NAD(P)+ 1,2-oxidoreductase | 1,2-Dihydrosantonin + NAD-P-OR-NOP <=> H+ + alpha-Santonin + NADH-P-OR-NOP | EC 1.3.1.47; MetaCyc ALPHA-SANTONIN-12-REDUCTASE-RXN; also called alpha-santonin 1,2-reductase
rxn03133 | (5Z)-(15S)-11alpha-hydroxy-9,15-dioxoprostanoate:NAD+ delta13-oxidoreductase | NADH + H+ + (5Z,13E)-11alpha-Hydroxy-9,15-dioxoprost-13-enoate => NAD + (5Z)-(15S)-11alpha-Hydroxy-9,15-dioxoprostanoate | EC 1.3.1.48; dG'0 -15.5 +/- 0.4 kcal/mol (eQuilibrator); KEGG R04556; MetaCyc 15-OXOPROSTAGLANDIN-13-REDUCTASE-RXN; Rhea 11916, 11917, 11918, 11919; also called (5Z)-(15S)-11alpha-hydroxy-9,15-dioxoprostanoate:NAD(P)+ delta13-oxidoreductase; (5Z)-(15S)-11alpha-hydroxy-9,15-dioxoprostanoate:NAD+; (5Z)-11alpha-hydroxy-9,15-dioxoprost-5-enoate:NAD(P)+ delta13-oxidoreductase; 11alpha-hydroxy-9,15-dioxoprostanoate:NAD(P)+ delta13-oxidoreductase
rxn03134 | (5Z)-(15S)-11alpha-hydroxy-9,15-dioxoprostanoate:NADP+ delta13-oxidoreductase | NADPH + H+ + (5Z,13E)-11alpha-Hydroxy-9,15-dioxoprost-13-enoate => NADP + (5Z)-(15S)-11alpha-Hydroxy-9,15-dioxoprostanoate | EC 1.3.1.48; dG'0 -15.5 +/- 0.4 kcal/mol (eQuilibrator); KEGG R04557; MetaCyc 15-OXOPROSTAGLANDIN-13-REDUCTASE-RXN; Rhea 11912, 11913, 11914, 11915; also called (5Z)-(15S)-11alpha-hydroxy-9,15-dioxoprostanoate:NAD(P)+ delta13-oxidoreductase; (5Z)-(15S)-11alpha-hydroxy-9,15-dioxoprostanoate:NADP+; (5Z)-11alpha-hydroxy-9,15-dioxoprost-5-enoate:NAD(P)+ delta13-oxidoreductase; 11alpha-hydroxy-9,15-dioxoprostanoate:NAD(P)+ delta13-oxidoreductase
rxn17381 | prostaglandin 13-reductase | (5Z)-(15S)-11alpha-Hydroxy-9,15-dioxoprostanoate + NAD-P-OR-NOP <=> H+ + (5Z,13E)-11alpha-Hydroxy-9,15-dioxoprost-13-enoate + NADH-P-OR-NOP | EC 1.3.1.48; MetaCyc 15-OXOPROSTAGLANDIN-13-REDUCTASE-RXN; also called (5Z)-(15S)-11alpha-hydroxy-9,15-dioxoprostanoate:NAD(P)+ delta13-oxidoreductase; (5Z)-11alpha-hydroxy-9,15-dioxoprost-5-enoate:NAD(P)+ delta13-oxidoreductase; 11alpha-hydroxy-9,15-dioxoprostanoate:NAD(P)+ delta13-oxidoreductase; 15-ketoprostaglandin delta13-reductase
rxn02899 | (+)-cis-3,4-dihydrophenanthrene-3,4-diol:NAD+ 3,4-oxidoreductase | NAD + (+)-cis-3,4-Dihydrophenanthrene-3,4-diol => NADH + H+ + Phenanthrene-3,4-diol | EC 1.3.1.49; KEGG R04151; MetaCyc 1.3.1.49-RXN; Rhea 16253, 16254, 16255, 16256; also called cis-3,4-dihydrophenanthrene-3,4-diol dehydrogenase
rxn02784 | 2'-hydroxy-2,3-dihydrodaidzein:NADP+ 2-oxidoreductase | NADP + 2'-Hydroxydihydrodaidzein <=> NADPH + 2 H+ + 2'-Hydroxydaidzein | EC 1.3.1.51; KEGG R03962; MetaCyc RXN-4502; Rhea 17145, 17146, 17147, 17148; also called 2'-hydroxy-2,3-dihydrodaidzein:NADP+ 2'-oxidoreductase; 2'-hydroxydaidzein reductase; 2'-hydroxydihydrodaidzein:NADP+ 2'-oxidoreductase; HDR
rxn24262 | RXN-7224.c | NADP + (+-)-Dalbergioidin <=> NADPH + 2 H+ + 2'-Hydroxygenistein | EC 1.3.1.51; MetaCyc RXN-7224